Deposition of Energy leads to Increase risk, microcephaly
Key event relationship 2604, AOP-Wiki
Upstream event: Deposition of Energy
Downstream event: Increase risk, microcephaly

Part of:
- Ionizing radiation-induced DNA damage leads to microcephaly via apoptosis and premature cell differentiation (AOP 441)